REG3G: pathway-derived functional interactions
Reactome functional interaction network. Organism: Homo sapiens.

- REG3G is acted on by [catalysis] PRSS2, PRSS3.